# Neurodevelopmental disorder with infantile epileptic spasms
KEGG disease H02892
Category: Congenital malformation

Neurodevelopmental disorder with infantile epileptic spasms (NEDIES) is characterized by variable degrees of developmental delay, intellectual disability, and seizures. Mutations in the NCDN gene, encoding neurochondrin which is an adaptor protein for G-coupled receptors, have been associated with this disorder.

Genes:
NCDN (neurochondrin)

Pathways:
Glutamatergic synapse (hsa04724)

Networks:
Neuroactive ligand signaling (nt06544)

Classification:
Human diseases in ICD-11 classification > 20 Developmental anomalies > LD90  Conditions with disorders of intellectual development as a relevant clinical feature
Pathway-based classification of diseases > Signal transduction > nt06544  Neuroactive ligand signaling

Cross-references:
ICD-11: LD90.Y
OMIM: 619373

References:
Fatima A et al. Monoallelic and bi-allelic variants in NCDN cause neurodevelopmental delay, intellectual disability, and epilepsy. Am J Hum Genet 108:739-748 (2021) doi:10.1016/j.ajhg.2021.02.015
